One subsystem of OptFlux repository model iNJ661m, a genome-scale metabolic model of Mycobacterium tuberculosis H37Rv: 17 reactions and 15 genes.

1. R 3 HydroxybutanoateNAD oxidoreductase, EC 1.1.1.30
   R-3-Hydroxybutanoate + Nicotinamide-adenine-dinucleotide ⇌ Acetoacetate + H + Nicotinamide-adenine-dinucleotide-reduced  (cytoplasm)

2. acetyl CoAacetoacetyl CoA transferase, EC 2.8.3.8, 2.8.3.9
   Acetoacetate + Acetyl-CoA → Acetoacetyl-CoA + Acetate  (cytoplasm)

3. acetyl CoA C acetyltransferase, EC 2.3.1.9
   2 Acetyl-CoA ⇌ Acetoacetyl-CoA + Coenzyme-A  (cytoplasm)
   Genes: fadA4 [Rv1323]

4. acetaldehyde dehydrogenase acetylating
   Acetaldehyde + Coenzyme-A + Nicotinamide-adenine-dinucleotide → Acetyl-CoA + H + Nicotinamide-adenine-dinucleotide-reduced  (cytoplasm)
   Genes: hsaG [Rv3535c]

5. acetyl CoA carboxylase reversible reaction
   Acetyl-CoA + ATP + Bicarbonate ⇌ ADP + H + Malonyl-CoA + Phosphate  (cytoplasm)
   Genes: (accD3 [Rv0904c] and accD5 [Rv3280]) or (accD5 [Rv3280] and accE5 [Rv3281])

6. malate synthase, EC 2.3.3.9
   Acetyl-CoA + Glyoxylate + H2O → Coenzyme-A + H + L-Malate  (cytoplasm)
   Genes: glcB [Rv1837c]

7. pyruvate formate lyase, EC 2.3.1.54
   Coenzyme-A + Pyruvate → Acetyl-CoA + Formate  (cytoplasm)

8. phosphotransacetylase, EC 2.3.1.8
   Acetyl-CoA + Phosphate ⇌ Acetyl-phosphate + Coenzyme-A  (cytoplasm)
   Genes: pta [Rv0408]

9. acetate kinase, EC 2.7.2.1, 2.7.2.15
   Acetate + ATP ⇌ Acetyl-phosphate + ADP  (cytoplasm)
   Genes: ackA [Rv0409]

10. malic enzyme NAD, EC 1.1.1.38, 1.1.1.39
   L-Malate + Nicotinamide-adenine-dinucleotide → CO2 + Nicotinamide-adenine-dinucleotide-reduced + Pyruvate  (cytoplasm)
   Genes: mez [Rv2332]

11. Pyruvate phosphate dikinase, EC 2.7.9.1
   ATP + Phosphate + Pyruvate → AMP + H + Phosphoenolpyruvate + Diphosphate  (cytoplasm)
   Genes: ppdK [Rv1127c]

12. 4 hydroxy 2 oxopentanoate aldolase, EC 4.1.2, 4.1.2.n4, 4.1.3.39
   4-Hydroxy-2-oxopentanoate → Acetaldehyde + Pyruvate  (cytoplasm)
   Genes: mhpE [Rv3469c] or hsaF [Rv3534c]

13. Indole 3 pyruvate decarboxylase, EC 4.1.1.43, 4.1.1.74
   H + Indolepyruvate ⇌ CO2 + Indole-3-acetaldehyde  (cytoplasm)
   Genes: pdc [Rv0853c]

14. L lactate oxidase, EC 1.13.12.4
   L-Lactate + O2 → Acetate + CO2 + H2O  (cytoplasm)

15. L Lactate dehydrogenase irreversible
   2 Ferricytochrome-c + L-Lactate → 2 Ferrocytochrome-c + Pyruvate  (cytoplasm)
   Genes: Rv0694

16. L Lactate dehydrogenase ubiquinone, EC 1.1.2.3
   L-Lactate + Ubiquinone-8 → Pyruvate + Ubiquinol-8  (cytoplasm)
   Genes: lldD2 [Rv1872c]

17. L Lactate dehydrogenase menaquinone, EC 1.1.2.3
   L-Lactate + Menaquinone-8 → Menaquinol-8 + Pyruvate  (cytoplasm)
   Genes: lldD2 [Rv1872c]

Genes: fadA4, hsaG, accD3, accD5, accE5, ackA, mhpE, hsaF, pdc, Rv0694, lldD2, glcB, mez, ppdK, pta

Subsystem: Pyruvate Metabolism